A compound

[Properties]
- Formula: C17H26O15R2

[Reactions]
- 1,2-Diacyl-3-beta-D-galactosyl-sn-glycerol + UDP-alpha-D-galactose <=> this compound + UDP (R04469, EC 2.4.1.241)
- this compound + H2O <=> 1,2-Diacyl-3-beta-D-galactosyl-sn-glycerol + D-Galactose (R04470, EC 3.2.1.22)
- Trigalactosyl-diacylglycerol + UDP <=> this compound + UDP-alpha-D-galactose (R05080)

[Pathways]
- Glycerolipid metabolism (map00561)
- Metabolic pathways (map01100)

[Classification]
- Compounds with biological roles > Lipids > Glycolipids > Glyceroglycolipids
- Lipids > GL  Glycerolipids > GL05 Glycosyldiradylglycerols > GL0501 Glycosyldiacylglycerols

The compound described above: Digalactosyl-diacylglycerol
KEGG compound C06037
Also called: DGDG; Gal-alpha1->6Gal-beta1->3acyl2Gro; Galalpha1->6Galbeta1->3acyl2Gro; 1,2-Diacyl-3-O-[alpha-D-galactosyl-(1->6)-beta-D-galactosyl]-sn-glycerol; 3-[alpha-D-Galactosyl-(1->6)-beta-D-galactosyl]-1,2-diacyl-sn-glycerol; 2,3-Di-O-acyl-1-O-(6-O-alpha-D-galactosyl-beta-D-galactosyl)-D-glycerol

[Comment]
- Generic compound in reaction hierarchy

[Cross-references]
- PubChem: 8309
